RHEA:62176: GDP-alpha-D-glucose + H2O = alpha-D-glucose 1-phosphate + GMP + 2 H(+)

Left side:
- GDP-alpha-D-glucose [GDP-α-D-glucose(2−)]: CHEBI:62230; formula C16H23N5O16P2, charge -2; SMILES Nc1nc2c(ncn2[C@@H]2O[C@H](COP(=O)([O-])OP(=O)([O-])O[C@H]3O[C@H](CO)[C@@H](O)[C@H](O)[C@H]3O)[C@@H](O)[C@H]2O)c(=O)[nH]1
- H2O [water]: CHEBI:15377; formula H2O, charge 0; SMILES O
Right side:
- alpha-D-glucose 1-phosphate [α-D-glucose 1-phosphate(2−)]: CHEBI:58601; formula C6H11O9P, charge -2; SMILES O=P([O-])([O-])O[C@H]1O[C@H](CO)[C@@H](O)[C@H](O)[C@H]1O
- GMP [guanosine 5'-monophosphate(2−)]: CHEBI:58115; formula C10H12N5O8P, charge -2; SMILES Nc1nc2c(ncn2[C@@H]2O[C@H](COP(=O)([O-])[O-])[C@@H](O)[C@H]2O)c(=O)[nH]1
- 2 x H(+) [hydron]: CHEBI:15378; formula H, charge 1; SMILES [H+]
Reaction SMILES (left to right): NC1=NC2=C(/N=C\N2[C@@H]2O[C@H](COP(=O)([O-])OP(=O)([O-])O[C@H]3O[C@H](CO)[C@@H](O)[C@H](O)[C@H]3O)[C@@H](O)[C@H]2O)C(=O)N1.[H]O[H]>>O=P([O-])([O-])O[C@H]1O[C@H](CO)[C@@H](O)[C@H](O)[C@H]1O.NC1=NC2=C(N=CN2[C@@H]2O[C@H](COP(=O)([O-])[O-])[C@@H](O)[C@H]2O)C(=O)N1.[H+].[H+]
Status: approved, chemically balanced.
Cross-references: KEGG R01233

Enzymes curated in Swiss-Prot (5 proteins, 5 organisms):
- Escherichia coli (strain K12): nudK, GDP-mannose pyrophosphatase (P37128; experimental; PMID:16766526, PMID:21638333)
- Sus scrofa (Pig): NUDT14, Uridine diphosphate glucose pyrophosphatase NUDT14 (Q865Y9; physiological direction left-to-right; experimental; PMID:12429023)
- Bos taurus (Bovine): NUDT14, Uridine diphosphate glucose pyrophosphatase NUDT14 (Q05B60; physiological direction left-to-right; by similarity)
- Homo sapiens (Human): NUDT14, Uridine diphosphate glucose pyrophosphatase NUDT14 (O95848; physiological direction left-to-right; by similarity)
- Mus musculus (Mouse): Nudt14, Uridine diphosphate glucose pyrophosphatase NUDT14 (Q9D142; physiological direction left-to-right; by similarity)

Literature: PMID:16766526, PMID:21638333
